SAR1A: innate immunity interactions
Curated in InnateDB. Organism: Homo sapiens.

- PPP1CA interacts with SAR1A (physical association). two hybrid, PMID 15231748
- SAR1A interacts with ELAVL1 (physical association; SAR1A rna). anti bait coimmunoprecipitation, epithelial cell, cervical cancer cell line, PMID 19322201